EC 4.1.2.46: aliphatic (R)-hydroxynitrile lyase (BRENDA)
Reaction: (2R)-2-hydroxy-2-methylbutanenitrile = cyanide + butan-2-one
Class: Lyases > Carbon-carbon lyases > Aldehyde-lyases
Synonyms: (R)-HNL, (R)-hydroxynitrile lyase, (R)-Oxynitrilase, Acetone cyanohydrin lyase, Hydroxynitrile lyase, LuHNL
KEGG pathways: Biosynthesis of secondary metabolites; Cyanoamino acid metabolism
MetaCyc pathways: amygdalin and prunasin degradation; linamarin degradation; linustatin bioactivation; lotaustralin degradation; neolinustatin bioactivation; vicianin bioactivation

Protein in Linum usitatissimum: studied in [Xu 1988, de Gonzalo 2002, Fechter 2004, Roberge 2007]; P93243 [Albrecht 1993, Cabirol 2008, Trummler 1997, Breithaupt 1999, Wajant 1994, Trummler 1998]
Natural substrates and products in Linum usitatissimum: 2-hydroxy-2-methylpropanenitrile -> cyanide + acetone (i.e. acetone cyanohydrin) [Xu 1988]; cyanide + acetone -> 2-hydroxy-2-methylpropanenitrile (natural substrates for the (R)-oxynitrilase from Linum usitatissimum are acetone and butan-2-one, which are the building blocks of the cyanogenic glycosides in Linum, linamarin and lotaustralin, or linustatin and neolinustatin, respectively) [Albrecht 1993]; cyanide + butan-2-one -> (2R)-butan-2-one cyanohydrin (natural substrates for the (R)-oxynitrilase from Linum usitatissimum are acetone and butan-2-one, which are the building blocks of the cyanogen glycosides in Linum, linamarin and lotaustralin, or linustatin and neolinustatin, respectively) [Albrecht 1993]; 2-hydroxy-2-methylpropanenitrile -> cyanide + acetone (the enzyme is involved in the catabolism of cyanogenic glycosides in young seedlings of Linum usitatissimum) [Trummler 1997]
Substrates and products in Linum usitatissimum: (2R)-2-hydroxy-2-methylbutanenitrile -> cyanide + 2-butanone [Xu 1988]; no activity towards mandelonitrile and p-hydroxymandelonitrile [Xu 1988]; cyanide + 2-methylcyclopentanone -> ? [Albrecht 1993]; cyanide + acetone -> 2-hydroxy-2-methylpropanenitrile [Albrecht 1993]; cyanide + acetylcyclopropane -> ? [Albrecht 1993]; cyanide + butan-2-one -> (2R)-2-hydroxy-2-methylbutanenitrile (product: 77.2% enantiomeric excess) [Albrecht 1993]; cyanide + butyraldehyde -> (2R)-2-hydroxypentanenitrile [Albrecht 1993]; cyanide + chloroacetone -> (2R)-3-chloro-2-hydroxy-2-methylpropionitrile [Albrecht 1993]; cyanide + crotonaldehyde -> (2R)-2-hydroxy-3-pentenenitrile [Albrecht 1993]; cyanide + hexan-2-one -> (2R)-2-hydroxy-2-methylhexanenitrile [Albrecht 1993]; cyanide + hydroxyacetone -> (2R)-1,2-dihydroxy-2-methyl-propane-3-nitrile [Albrecht 1993]; cyanide + methyl vinyl ketone -> (2R)-2-hydroxy-2-methyl-3-butenenitrile [Albrecht 1993]; cyanide + pentan-2,4-dione -> ? [Albrecht 1993]; cyanide + pentan-2-one -> (2R)-2-hydroxy-2-methylpentanenitrile [Albrecht 1993]; cyanide + pinacolone -> (2R)-2-hydroxy-2,3,3-trimethylbutyronitrile [Albrecht 1993]; cyanide + pivalaldehyde -> (2R)-3,3-dimethyl-2-hydroxybutyronitrile [Albrecht 1993]; cyanide + propionaldehyde -> (2R)-2-hydroxybutyronitrile [Albrecht 1993]; cyanide + pyruvic acid ethyl ester -> ? [Albrecht 1993]; HCN + 4-hydroxybutanal -> 2,5-dihydroxypentanenitrile [de Gonzalo 2002]; HCN + benzaldehyde -> (R)-mandelonitrile [de Gonzalo 2002]; (R)-2-butanone-cyanhydrin -> HCN + butanone [Fechter 2004]; no activity with aromatic substrates [Fechter 2004]; cyanide + butan-2-one -> (2R)-2-hydroxy-2-methylbutanenitrile [Cabirol 2008]; cyanide + butan-2-one -> (2R)-2-hydroxy-2-methylbutanenitrile (reaction with an immobilized form of the hydroxynitrile lyase as crosslinked enzyme aggregate with high specific activity and recovery on a preparative scale) [Cabirol 2008]; cyanide + 2-pentanone -> (2R)-2-hydroxy-2-methylpentanenitrile (93% enantiomeric excess) [Trummler 1998]; cyanide + acrolein -> (2R)-2-hydroxybut-3-enenitrile (74% enantiomeric excess) [Trummler 1998]; cyanide + butan-2-one -> (2R)-2-hydroxy-2-methylbutanenitrile (95% enantiomeric excess) [Trummler 1998]; cyanide + butyraldehyde -> (2R)-2-hydroxypentanenitrile (98% enantiomeric excess) [Trummler 1998]; cyanide + crotonaldehyde -> (2R)-2-hydroxy-3-pentenenitrile (99% enantiomeric excess) [Trummler 1998]; cyanide + hydroxypivaldehyde -> (2R)-2,4-dihydroxy-3,3-dimethylbutanenitrile (73% enantiomeric excess) [Trummler 1998]
Substrates and products in Linum usitatissimum: cyanide + isobutyraldehyde -> (2R)-2-hydroxy-4-methylpentanenitrile (93% enantiomeric excess) [Trummler 1998]; cyanide + methacrolein -> (2R)-2-hydroxy-3-methylbut-3-enenitrile (98% enantiomeric excess) [Trummler 1998]; cyanide + methyl vinyl ketone -> (2R)-2-hydroxy-2-methylbut-3-enenitrile (product: despite a short reaction time of 0.8 h, the conversion of methyl vinyl ketone results in a poor (38%) enantiomeric excess value. As in the same time there is almost no conversion without enzyme. This compound is one of the rare examples, where the enzyme exerts only a partial stereoselectivity for a defined substrate) [Trummler 1998]; cyanide + propionaldehyde -> (2R)-2-hydroxybutyronitrile (97% enantiomeric excess) [Trummler 1998]; the enzyme catalyzes the stereoselective synthesis of aliphatic (R)-cyanohydrins. Conversion of aromatic aldehydes (3-phenylpropionaldehyde or cinnamic aldehyde) and the aliphatic ketones is incomplete and gives poor enantiomeric excess-values, caused by the long reaction time [Trummler 1998]; synthesis of aromatic (S)-cyanohydrins. Most active towards derivatives of phenylacetone, converting 30-65% of the starting material to (S)-cyanohydrin with 55-95% enantiomeric excess in less than 1 day [Roberge 2007]
Cofactors in Linum usitatissimum: not a flavoprotein [Xu 1988]
Metals and ions in Linum usitatissimum: Zn2+ (LuHNL has significant homologies to members of the Zn2+-containing alcohol dehydrogenases. In particular, residues responsible for coordination of Zn2+ ions or fulfilling structural or functional tasks in Zn2+-alcohol dehydrogenases are conserved. Contains about 2-4 mol zinc per mol of recombinant enzyme. Hydroxynitrile lyase from Linum usitatissimum and Zn2+-alcohol dehydrogenases have similar structural requirements with respect to maintaining a catalytically active structure. Residues essentially involved in catalysis of Zn2+-ADHs are also of functional importance in hydroxynitrile lyase from Linum usitatissimum) [Trummler 1998]
Activators (+) in Linum usitatissimum: molecular imprinting using 2-butanone as additive in the immobilization process improves the synthetic activity of the biocatalyst [Cabirol 2008]
Inhibitors (-) in Linum usitatissimum: no inhibition by 10 mM 2-mercaptoethanol, 1 mM iodoacetamide or iodoacetic acid, 10 mM isobutyronitrile or isopropanol [Xu 1988]; benzaldehyde (leads to a complete and irreversible deactivation of the enzyme within 2 h incubation) [Albrecht 1993]; diisopropyl fluorophosphate (10 mM, 25% inhibition) [Trummler 1997]
KM in Linum usitatissimum: 1.25 mM for (2R)-2-hydroxy-2-methylbutanenitrile (pH 5.5, 25°C) [Xu 1988]; 2.5 mM for 2-hydroxy-2-methylpropanenitrile (pH 5.5, 25°C) [Xu 1988]
Specific activity in Linum usitatissimum: 34.1 µmol/min/mg [Xu 1988]; 52.9 µmol/min/mg [Albrecht 1993]; development of an immobilized form of the hydroxynitrile lyase as crosslinked enzyme aggregate (CLEA) with high specific activity (303.5 U/g) and recovery (33%), 180.5 U/g LuCLEA (crosslinked enzyme aggregate) (using sat. (NH4)2SO4), 9.9 U/g LuEA (Enzyme aggregate of LuHNL) (using sat. (NH4)2SO4), 110.9 U/g LuCLEA (using tert-butanol), 221.9 U/g LuEA (using tert-butanol) [Cabirol 2008]; development of an immobilized form of the hydroxynitrile lyase as crosslinked enzyme aggregate with high specific activity (303.5 U/g) and recovery [Cabirol 2008]
Localisation in Linum usitatissimum: cytoplasm (highest detection level in cytoplasm, with lower levels in organelles, not detected in cell wall or vacuole) [Wajant 1994]
Source tissue in Linum usitatissimum: shoot [Xu 1988]; seedling [Albrecht 1993]; cotyledon [Wajant 1994]
Variants in Linum usitatissimum: G104A (5-10% of wild-type activity) [Trummler 1998]; G95A (complete destruction of enzymatic activity) [Trummler 1998]
Subunits in Linum usitatissimum: dimer (2 * 42000, SDS-PAGE) [Xu 1988]; dimer (2 * 43000, SDS-PAGE) [Albrecht 1993]; x * 45780, calculated from sequence [Trummler 1997]; dimer (2 * 40000, SDS-PAGE) [Trummler 1998]
Molecular weight in Linum usitatissimum: 42000 Da (2 * 42000, SDS-PAGE) [Xu 1988]; 82000 Da (gel filtration) [Xu 1988]; 43000 Da (2 * 43000, SDS-PAGE) [Albrecht 1993]; 87000 Da (gel filtration) [Albrecht 1993]; 45780 Da (x * 45780, calculated from sequence) [Trummler 1997]; 40000 Da (2 * 40000, SDS-PAGE) [Trummler 1998]; 80000 Da (gel filtration) [Trummler 1998]
pH optimum in Linum usitatissimum: 5.5 [Xu 1988, Albrecht 1993]
pH range in Linum usitatissimum: 4.1-5.5 (pH 4.1: about 70% of maximal activity, pH 5.5: maximal activity) [Albrecht 1993]
Temperature optimum in Linum usitatissimum: 25 °C (assay at) [Albrecht 1993]
pI in Linum usitatissimum: 4.5-4.8 (chromatofocusing) [Xu 1988]
pH stability in Linum usitatissimum: 4 (half-life: 1 h) [Albrecht 1993]; 5 (immobilization on Eupergit (carrier consisting of macroporous beads) improves the stability considerably in the pH range below pH 5) [Albrecht 1993]; 6-11 (stable) [Albrecht 1993]
Stability in Linum usitatissimum: immobilization on Eupergit (carrier consisting of macroporous beads) improves the stability considerably in the pH range below pH 5 [Albrecht 1993]
Storage in Linum usitatissimum: 4°C, stable for at least 45 d [Xu 1988]
Cloning in Linum usitatissimum: cloned into Pichia pastoris, expressed in Escherichia coli as an N-terminal hexa-histidine fusion protein [Fechter 2004]; expression in Escherichia coli [Trummler 1997]; expressed in Escherichia coli as N-terminal hexa-histidine fusion protein [Breithaupt 1999]; cloning of a myc-His-tagged LuHNL-cDNA under control of the methanol-inducible AOX1 (alcohol oxidase) promotor of Pichia pastoris and introduction in the SMD1168 strain. Recombinant LuHNL is kinetically indistinguishable from the authentic flax enzyme [Trummler 1998]
Application in Linum usitatissimum: synthesis (optically active aliphatic omega-hydroxycyanohydrins are valued materials in organic synthesis) [de Gonzalo 2002]
Names used in Linum usitatissimum: Acetone cyanohydrin lyase [Xu 1988, Trummler 1997]; (R)-Oxynitrilase [Albrecht 1993, de Gonzalo 2002]; LuHNL [Fechter 2004, Cabirol 2008, Trummler 1997, Trummler 1998, Roberge 2007]; Hydroxynitrile lyase [Cabirol 2008, Trummler 1997]; (R)-HNL [Breithaupt 1999]; (R)-hydroxynitrile lyase [Breithaupt 1999]

Protein in Prunus persica: studied in [Liu 2011]
Substrates and products in Prunus persica: 3,3-dimethyl-2-butanone + acetone cyanohydrin -> 2-hydroxy-2,3,3-trimethylbutanenitrile + acetone [Liu 2011]; acetyltrimethylsilane + acetone cyanohydrin -> (R)-2-trimethylsilyl-2-hydroxy-ethylcyanide + acetone (product: enantioselective transcyanation. Under optimum conditions, both acetyltrimethylsilane conversion to (R)-2-trimethylsilyl-2-hydroxy-ethylcyanide and enantiomeric excess of the product are above 99%. The silicon atom in acetyltrimethylsilane has a great effect on the eaction and both the substrate conversion and the product enantiomeric excess are much higher than those in its carbon counterpart 3,3-dimethyl-2-butanone) [Liu 2011]
Source tissue in Prunus persica: seed (defatted seed meal) [Liu 2011]
Application in Prunus persica: synthesis (production of organosilicon compounds by enantioselective transcyanation. Under optimum conditions, both acetyltrimethylsilane conversion to (R)-2-trimethylsilyl-2-hydroxy-ethylcyanide and enantiomeric excess of the product are above 99%. the silicon atom in acetyltrimethylsilane has a great effect on the eaction and both the substrate conversion and the product enantiomeric excess are much higher than those in its carbon counterpart 3,3-dimethyl-2-butanone) [Liu 2011]

References:
[Xu 1988] Xu, L.L.; Singh, B.K.; Conn, E.E. Purification and characterization of acetone cyanohydrin lyase from Linum usitatissimum (1988), Arch. Biochem. Biophys., 263, 256-263.
[Albrecht 1993] Albrecht, J.; Jansen, I.; Kula, M.R. Improved purification of an (R)-oxynitrilase from Linum usitatissimum (flax) and investigation of the substrate range (1993), Biotechnol. Appl. Biochem., 17, 191-203.
[de Gonzalo 2002] de Gonzalo, G.; Brieva, R.; Gotor, V. (R)-Oxynitrilase-catalyzed transformation of omega-hydroxyalkanals (2002), J. Mol. Catal. B, 19-20, 223-230.
[Fechter 2004] Fechter, M.H.; Griengl, H. Hydroxynitrile lyases: biological sources and application as biocatalysts (2004), Food Technol. Biotechnol., 42, 287-294.
[Cabirol 2008] Cabirol, F.L.; Tan, P.L.; Tay, B.; Cheng, S.; Hanefeld, U.; Sheldon, R.A. Linum usitatissimum hydroxynitrile lyase cross-linked enzyme aggregates: a recyclable enantioselective catalyst (2008), Adv. Synth. Catal., 350, 2329-2338.
[Trummler 1997] Trummler, K.; Wajant, H. Molecular cloning of acetone cyanohydrin lyase from flax (Linum usitatissimum). Definition of a novel class of hydroxynitrile lyases (1997), J. Biol. Chem., 272, 4770-4774.
[Breithaupt 1999] Breithaupt, H.; Pohl, M.; Bönigk, W.; Heim, P.; Schimz, K.-L.; Kula, M.-R. Cloning and expression of (R)-hydroxynitrile lyase from Linum usitatissimum (flax) (1999), J. Mol. Catal. B, 6, 315-332.
[Wajant 1994] Wajant, H.; Riedel, D.; Benz, S.; Mundry, K.-W. Immunocytological localization of hydroxynitrile lyases from Sorghum bicolor L. and Linum usitatissimum L. (1994), Plant Sci., 103, 145-154.
[Trummler 1998] Trummler, K.; Roos, J.; Schwaneberg, U.; Effenberger, F.; F๖rster, S.; Pfizenmaier, K.; Wajant, H. Expression of the Zn2+-containing hydroxynitrile lyase from flax (Linum usitatissimum) in Pichia pastoris - utilization of the recombinant enzyme for enzymatic analysis and site-directed mutagenesis (1998), Plant Sci., 139, 19-27.
[Roberge 2007] Roberge, D.; Fleitz, F.; Pollard, D.; Devine, P. Synthesis of optically active cyanohydrins from aromatic ketones: evidence of an increased substrate range and inverted stereoselectivity for the hydroxynitrile lyase from Linum usitatissimum (2007), Tetrahedron Asymmetry, 18, 208-214.
[Liu 2011] Liu, S. Asymmetric synthesis of silicon containing (R)-ketone cyanhydrin catalyzed by (R)-hydroxynitrile lyase from peach seed meal (2011), J. Shenzhen Univ. Sci. Eng., 28, 54-59.